# Glutamate [NMDA] receptor-associated protein 1 (gene GRINA, UniProt Q32L53, BMDBP02103)

Organism: Bos taurus
Type: enzyme

## Associated metabolites
N-Methyl-D-aspartic acid; D-Glutamic acid